# Nostocyclopeptide A2
KEGG compound C15724

Properties:
- Formula: C40H54N8O9
- Exact mass: 790.4014
- Mol weight: 790.90
- Sequence: 0 Tyr  1 Gly  2 Gln  3 Ile  4 Ser  5 Pro  6 Phe (Cyclization: 0-6)
- Type: NRP
- Organism: Nostoc sp. ATCC 53789
- Gene: 0-2 NcpA [UP:Q84BC8]; 3-6 NcpB [UP:Q84BC7]

Comment:
- 5 Pro is modified by 4-methyl. (i.e. 4-Mehtylproline, MePro)

Cross-references:
- PubChem: 47205050
- ChEBI: 80054
- J-GLOBAL: J1.488.157C
